# Letrozole
KEGG compound C08163

## Properties
  Formula: C17H11N5
  Exact mass: 285.1014
  Mol weight: 285.30

## Comment
  Same as: D00964

## Cross-references
  CAS: 112809-51-5
  PubChem: 10363
  ChEBI: 6413
  NIKKAJI: J390.644B
